Organism: Homo sapiens

Complexes listed under this subunit:
1. [this subunit] x4 [PDB; PDB:6v9w, PDB:6wj5, PDB:6pqo, PDB:6v9v, PDB:6pqp, PDB:3j9p, PDB:6pqq, PDB:7jup]

Subunit: TRPA1